polyisoprenoid biosynthesis

Organism: Arabidopsis thaliana
Source: AraCyc 15.0

Reaction steps:
1. geranyl diphosphate + isopentenyl diphosphate => (2E,6E)-farnesyl diphosphate + diphosphate (EC 2.5.1.10; FPPSYN-RXN)
   enzyme: (2E,6E)-farnesyl diphosphate synthase, encoded by AT4G38460.1, AT3G29430.1, AT3G14530.1, GGPS6 (AT1G49530.1), GGPS4 (AT2G18640.1), AT3G14510.1, AT3G20160.1, AT2G18620.1, AT3G32040.1, GGPS1 (AT4G36810.1), GGPS3 (AT3G14550.1), GGPS2 (AT2G23800.1); evidence: computational
   enzyme: geranyltranstransferase, encoded by FPS2 (AT4G17190.1); evidence: experimental, PMID 8631820
   enzyme: geranyltranstransferase, encoded by FPS1 (AT5G47770.1); evidence: experimental, PMID 7858223
2. (2E,6E)-farnesyl diphosphate + isopentenyl diphosphate => 2-cis,6-trans,10-trans-geranylgeranyl diphosphate + diphosphate (EC 2.5.1; RXN0-5180)
   no enzyme is linked to this step in the database
3. a di-trans, poly-cis-polyisoprenyl diphosphate + isopentenyl diphosphate => diphosphate + a di-trans, poly-cis-polyisoprenyl diphosphate (EC 2.5.1; UPPSYN-RXN)
   no enzyme is linked to this step in the database
   follows step 1
4. an all-trans-polyisoprenyl diphosphate + isopentenyl diphosphate => an all-trans-polyisoprenyl diphosphate + diphosphate (EC 2.5.1; OPPSYN-RXN)
   enzyme: AT1G36623.1, encoded by AT1G36623.1
   enzyme: solanesyl diphosphate synthase, encoded by SPS2 (AT1G17050.1); located in chloroplast; evidence: experimental, PMID 15653808
   enzyme: solanesyl pyrophosphate synthase, encoded by SPS1 (AT1G78510.1); located in endoplasmic reticulum; evidence: experimental, PMID 12437513
   follows step 1

Genes (17): GGR, AT3G29430, AT3G14530, GGPS6, GGPS4, FPS2, AT3G14510, AT3G20160, AT2G18620, AT3G32040, GGPS1, FPS1, GGPS3, GGPS2, AT1G36623, SPS2, SPS1

Identifier: PWYQT-4449
Pathway class: Cofactor, Prosthetic Group, Electron Carrier, and Vitamin Biosynthesis
Linked pathways: geranyl diphosphate -> geranyl diphosphate biosynthesis; all-trans-nonaprenyl diphosphate -> plastoquinol-9 biosynthesis I
Evidence: experimental
References: PMID 10764783, 15653808, 12437513

Summary:
General Information:

Polyisoprenoid alcohols, such as polyisoprenols, are ubiquitous (even though they can be minor components) in membranes of most living organisms from bacteria, plants and mammals. They are hydrophobic linear polymers, consisting of up to twenty isoprene residues or a hundred carbon atoms (or many more in plants especially), linked head-to-tail, with a hydroxy group at one end (α-residue) and a hydrogen atom at the other (ω-end). In, polyprenols the α-residue has a double bond, which distinguishes them from the a dolichols (or dihydropolyprenols) where the double bond in the α-residue is hydroxylated. Polyisoprenoid alcohols are further differentiated by the geometrical configuration of the double bonds into three subgroups: (i) ω-di-trans-poly-cis-α, ω-tri-trans-poly-cis-α (rubber) (both subgroups are represented by the a cis,trans-polyisoprenyl diphosphate branch of this pathway), and ω-all-trans-α (an all-trans-polyisoprenyl diphosphate branch).

For many years, it was assumed that polyprenols were only present in bacteria and plants, especially photosynthetic tissues, whereas dolichols were found in mammals or yeasts, but it is now known that dolichols can also occur at low levels in bacteria and plants and polyprenols in animal cells. Within a given species, components of one chain-length may predominate, but other homologues are usually present. The chain length of the main polyisoprenoid alcohols varies from 11 isoprene units in eubacteria, to 16 or 17 in Drosophila, 15 and 16 in yeasts, 19 in hamsters and 20 in pigs and humans. In plants, the range is from 8 to 22 units, but some species of plant have an additional class of polyprenols with up to 5000 units (rubbers [PMID 10803889]). In tissues, polyisoprenoid alcohols can be present in the free form, esterified with acetate or fatty acids, phosphorylated or monoglycosylated phosphorylated (various forms), depending on species and tissue.

In Arabidopsis and many other higher plants, one of the most common trans-polyisoprenol is all-trans-nonaprenyl diphosphate, which contains nine isoprene units and is essential in the biosynthesis of plant quinones, such as ubiquinone-9 (UQ-9) and plastoquinone-9 (PQ-9) [PMID 12437513]. Plastoquinone and ubiquinone are known to be major prenylquinones in plants. Plastoquinone is essential for photosynthetic electron transfer in the chloroplast and ubiquinone is essential for respiratory electron transfer in the mitochondrion. Both quinones have the isoprenylated tail in the quinone structure moiety and the length of the prenyl side chain differs between species. Most plants possess nine or 10 units of the isoprenoid side chain of plastoquinone and ubiquinone: Arabidopsis contains PQ-9 and UQ-9. Two polyprenyl diphosphate synthases catalyzing this reaction have been identified in Arabidopsis (SPS1 and SPS2). SPS1 was shown to catalyze the formation of a range of polyprenyl diphosphate products when incubated in the presence of isopentenyl diphosphate and (2E,6E)-farnesyl diphosphate or geranylgeranyl diphosphate [PMID 15653808].
